Protein: NEL1
Species: Saccharomyces cerevisiae S288C
Database: Gene Ontology annotations (SGD)
Regulator gene: S000001077, GTPase-activating protein NEL1

Regulated targets (1):
- SAR1 (S000006139), Arf family GTPase SAR1: target of GTPase activator activity, direct assay, PMID 24947508
